A compound

Properties:
  Formula: C15H12O7
  Exact mass: 304.0583
  Mol weight: 304.25

Reactions:
  this compound + 2-Oxoglutarate + Oxygen <=> Quercetin + Succinate + CO2 + H2O (R02160, EC 1.14.20.6)
  Dihydrokaempferol + [Reduced NADPH---hemoprotein reductase] + Oxygen <=> this compound + [Oxidized NADPH---hemoprotein reductase] + H2O (R03124, EC 1.14.14.81, 1.14.14.82)
  Leucocyanidin + NADP+ <=> this compound + NADPH + H+ (R03636, EC 1.1.1.219)
  this compound + Oxygen + NADH + H+ <=> 2,3-Dihydrogossypetin + NAD+ + H2O (R03637, EC 1.14.13.19)
  this compound + Oxygen + NADPH + H+ <=> 2,3-Dihydrogossypetin + NADP+ + H2O (R03638, EC 1.14.13.19)
  this compound + [Reduced NADPH---hemoprotein reductase] + Oxygen <=> Dihydromyricetin + [Oxidized NADPH---hemoprotein reductase] + H2O (R03639, EC 1.14.14.81)
  Eriodictyol + 2-Oxoglutarate + Oxygen <=> this compound + Succinate + CO2 (R03640, EC 1.14.11.9)
  Leucocyanidin + 2-Oxoglutarate + Oxygen <=> this compound + Succinate + CO2 + H2O (R05723, EC 1.14.20.4)
  Quercetin <=> this compound (R13067)
  this compound + NADH + H+ <=> 2-Hydroxy-1-(2,4,6-trihydroxyphenyl)-3-(3,4-dihydroxyphenyl)propan-1-one + NAD+ (R13070)
  this compound <=> Alphitonin (R13083)

Pathways:
  Flavonoid biosynthesis (map00941)
  Degradation of flavonoids (map00946)
  Biosynthesis of phenylpropanoids (map01061)
  Metabolic pathways (map01100)
  Biosynthesis of secondary metabolites (map01110)

Classification:
  Lipids > PK  Polyketides > PK12 Flavonoids > PK1214 Flavanones
  Phytochemical compounds > Flavonoids > Flavonoids > Dihyroflavonols
  Dietary phytochemicals [br08012.html] > Flavonoids

The compound described above: Taxifolin
KEGG compound C01617
Also called: Dihydroquercetin; (+)-Dihydroquercetin; (+)-Taxifolin; trans-Dihydroquercetin

Cross-references:
  CAS: 480-18-2
  PubChem: 4769
  LIPIDMAPS: LMPK12140721
  KNApSAcK: C00000677
  PDB-CCD: DQH[PDBj]
  NIKKAJI: J90.394I
